SPTSSA (Homo sapiens): relations recorded in HumanCyc
Pathway Commons derived these pairs by rule from the database's reactions. Any PMIDs belong to those reactions, and may not test the pair.

SPTSSA catalyses a step that follows the step catalysed by ACSBG1 [PMID 9363775]; ACSBG2 [PMID 9363775]; ACSL1 [PMID 9363775, 10548543]; CBS [PMID 9363775, 19531479]; PSPH [PMID 9188776, 9363775, 10722674, 12213811, 17023427, 17331073 and 9 more]; PTDSS2 [PMID 9363775, 19014349]; SHMT1 [PMID 8505317, 9363775]; SHMT2 [PMID 8999870, 9363775]; SLC1A4 [PMID 9363775]; SLC27A2 [PMID 9363775, 10198260]; SLC38A5 [PMID 9363775]; SLC6A18 [PMID 9363775, 19478081]; VPS29 [PMID 9363775, 16737443].
SPTSSA catalyses a step that precedes the step catalysed by AACS [PMID 7061490, 9363775, 10722674, 12623130, 17023427, 17331073 and 11 more]; ABHD14B [PMID 9363775, 31478652]; ACAA1 [PMID 6766863, 9363775, 11330072]; ACAA2 [PMID 9363775, 18371312]; ACAT1 [PMID 5725512, 9363775, 17371050]; ACAT2 [PMID 9363775, 15733928]; ACLY [PMID 1371749, 9363775, 10722674, 17023427, 17331073, 19416851 and 15 more]; ACSBG1 [PMID 9363775, 10722674, 10954726, 12975357, 16371355, 17023427 and 10 more]; ACSBG2 [PMID 9363775, 10722674, 10954726, 12975357, 16371355, 17023427 and 10 more]; ACSF3 [PMID 9363775, 21846720]; ACSL1 [PMID 9363775, 10548543, 10722674, 17023427, 17331073, 17379924 and 10 more]; ACSL3 [PMID 9363775, 10548543, 10722674, 11889465, 12525535, 17023427 and 14 more]; ACSL6 [PMID 9363775, 10548543, 10722674, 15655248, 17023427, 17331073 and 11 more]; ACSM1 [PMID 9363775, 10434065, 11470804]; ACSM3 [PMID 9363775]; ACSM4 [PMID 9363775]; ACSM5 [PMID 9363775]; ACSM6 [PMID 9363775]; ACSS1 [PMID 9363775]; ACSS2 [PMID 9363775, 10722674, 10843999, 17023427, 17331073, 19416851 and 8 more]; ACSS3 [PMID 9363775]; ALDH1B1 [PMID 9363775]; ALDH3A1 [PMID 9363775]; ALDH3B1 [PMID 9363775]; ALDH3B2 [PMID 9363775].
SPTSSA catalyses a step that precedes the step catalysed by ALDH6A1 [PMID 1527093, 9363775, 10947204]; BCKDHA [PMID 2365818, 3718468, 9363775, 9621512]; BCKDHB [PMID 2365818, 3718468, 9363775, 9621512]; CPT1A [PMID 9363775, 9691089]; CPT1B [PMID 9344464, 9363775]; CPT1C [PMID 9363775]; CPT2 [PMID 1528846, 9363775]; DBT [PMID 2365818, 3718468, 9363775, 9621512]; DHTKD1 [PMID 9363775, 23141293]; DLD [PMID 2365818, 3718468, 9363775, 9621512]; HADHB [PMID 7639525, 9363775]; SCP2 [PMID 9363775, 10706581]; SLC27A2 [PMID 9363775, 10198260, 10479480, 10722674, 10749848, 11980911 and 13 more]; SLC27A4 [PMID 9363775, 15653672]; SLC27A5 [PMID 9363775, 10479480, 10722674, 10749848, 11980911, 17023427 and 10 more].